# S-adenosyl-L-methionine:thiol S-methyltransferase
KEGG reaction R01235

Equation
Thiol + S-Adenosyl-L-methionine <=> Methyl thioether + S-Adenosyl-L-homocysteine

Compounds
  S-Adenosyl-L-methionine (C00019, C15H22N6O5S)
  S-Adenosyl-L-homocysteine (C00021, C14H20N6O5S)
  Thiol (C00145, HSR)
  Methyl thioether (C20791, CH3SR)

Substrate-product pairs
  S-Adenosyl-L-methionine / S-Adenosyl-L-homocysteine (RC00003)
  Thiol / Methyl thioether (RC03256)

Enzymes
  thiol S-methyltransferase (EC 2.1.1.9)

Cross-references
  RHEA: 18280
